Organism: Homo sapiens

Regulation collected from pathway and interaction resources:
- MYC (Myc proto-oncogene protein) inhibits [this gene product] [SPIKE; PMID 17093053]
- AR (Androgen receptor) regulates transcription of [this gene product] [HTRIdb; PMID 20610535]
- E2F4 (Transcription factor E2F4) regulates transcription of [this gene product] [HTRIdb; PMID 17531812]
- FOXP3 (Forkhead box protein P3) regulates transcription of [this gene product] [HTRIdb; PMID 20554955]
- Binding partners, no direction known: B3GNT8 [HINT, IntAct; PMID 18826941, 33961781]

Intercellular roles and location: intracellular, transmembrane, transmembrane predicted

Target: B3GNT2
Identifier: Q9NY97
Protein name: N-acetyllactosaminide beta-1,3-N-acetylglucosaminyltransferase 2